Caption: NCgl2760 is required for elongation of LM-A/LAM lipoglycans in C. glutamicum. Only the LM-A-based lipoglycan pathway (assembly on PI) is shown for clarity, although the LM-B pathway (assembly on GlcA-DAG) is also defective in the mutant.
Paper: Identification of a Membrane Protein Required for Lipomannan Maturation and Lipoarabinomannan Synthesis in Corynebacterineae. Tamaryn J. Cashmore, et al. J Biol Chem. 2017 Mar 24;292(12):4976-4986. PMC5377810, F8
Pathway figure: NCgl2760 is required for elongation of LM-A/LAM lipoglycans in C
